Ortholog: large subunit ribosomal protein MRP49
KEGG ortholog K17440
Symbol: MRP49

Pathways:
Ribosome (map03010)

Functional classification:
KEGG Orthology (KO) > Brite Hierarchies > Protein families: genetic information processing > Ribosome
Ribosome > Ribosomal proteins > Mitochondria/ Chloroplast > Large subunit
Ribosomal proteins [br01610.html] > Ribosomal proteins in prokaryotes and eukaryotes

Genes in model organisms:
Saccharomyces cerevisiae (budding yeast): MRP49
Schizosaccharomyces pombe (fission yeast): mrp49

Cross-references:
GO: 0005762

References:
Fearon K and Mason TL. Structure and function of MRP20 and MRP49, the nuclear genes for two proteins of the 54 S subunit of the yeast mitochondrial ribosome. J Biol Chem 267:5162-70 (1992) PMID:1544898
